MNXR185447: 2,4,6-trinitrotoluene 4-nitroreductase

Reaction: 4-nitroso-2,6-dinitrotoluene + Acceptor + H2O = 2,4,6-trinitrotoluene + a reduced two electron carrier
Not balanced or not checked.

The same reaction in each source database:
- ModelSEED rxn43943 (2,4,6-trinitrotoluene 4-nitroreductase): Trinitrotoluene + Donor-H2 = H2O + Acceptor + 4-NO-2,6-dinitrotoluene
